Organism: Aggregatibacter actinomycetemcomitans (Actinobacillus actinomycetemcomitans) (Haemophilus actinomycetemcomitans)

Sub-pathway: glycine from L-serine
Step 1 of 1: Serine hydroxymethyltransferase, gene glyA, UniProt P34894, EC 2.1.2.1
  (6R)-5,10-methylene-5,6,7,8-tetrahydrofolate + glycine + H2O = (6S)-5,6,7,8-tetrahydrofolate + L-serine [RHEA:15481]
  Cofactors: pyridoxal 5'-phosphate
  Location: Cytoplasm
  Evidence for the pathway: by sequence model

Pathway: glycine biosynthesis (amino-acid biosynthesis) in Aggregatibacter actinomycetemcomitans (Actinobacillus actinomycetemcomitans) (Haemophilus actinomycetemcomitans).
